Curated chemical-gene interactions, Comparative Toxicogenomics Database
Organism: Cervus elaphus

Effects on cell and tissue processes:
- [Industrial Waste affects vitamin A metabolic process] which results in decreased abundance of the compound metabolite, in Liver (PMID 21550099)

Compound: Vitamin A (MeSH D014801)
